Atg3 (MGI:MGI:1915091)
Organism: Mus musculus
Type: Gene Ontology causal activity model

Annotated activities:
- Atg3 acts causally upstream of or within autophagosome assembly (occurs in fibroblast) [mutant phenotype: PMID 21220506]
- Atg3 acts causally upstream of or within negative regulation of phagocytosis [mutant phenotype: PMID 24035364]
- Atg3 acts causally upstream of or within macroautophagy [mutant phenotype: PMID 24035364]
- Atg3 acts causally upstream of or within protein modification process [sequence orthology: GO_REF:0000008]
- Atg3 has ubiquitin-like protein transferase activity [sequence orthology: GO_REF:0000008]
Other statements:
- Atg3 (part of cytoplasmic ubiquitin ligase complex) [sequence orthology: GO_REF:0000008]